MNXR161081: Phospholipid: diacylglycerol acyltransferase (22:6(4Z,7Z,10Z,13Z,16Z,19Z)/20:5(5Z,8Z,11Z,14Z,17Z)/22:6(4Z,7Z,10Z,13Z,16Z,19Z))

Reaction: 1,2-Diacyl-sn-glycerol(22:6(4Z,7Z,10Z,13Z,16Z,19Z)/20:5(5Z,8Z,11Z,14Z,17Z)) (MNXM1091585) + Phosphatidylethanolamine(22:6(4Z,7Z,10Z,13Z,16Z,19Z)/22:6(4Z,7Z,10Z,13Z,16Z,19Z)) (MNXM1093910) = 1-22:6(4Z,7Z,10Z,13Z,16Z,19Z)-2-lysophosphatidylethanolamine (MNXM1091658) + Triacylglycerol (22:6(4Z,7Z,10Z,13Z,16Z,19Z)/20:5(5Z,8Z,11Z,14Z,17Z)/22:6(4Z,7Z,10Z,13Z,16Z,19Z)) (MNXM1094236)
Not balanced or not checked.
Compounds:
- 1,2-Diacyl-sn-glycerol(22:6(4Z,7Z,10Z,13Z,16Z,19Z)/20:5(5Z,8Z,11Z,14Z,17Z)) (MNXM1091585; biggM:12dgr226n3205n3)
- Phosphatidylethanolamine(22:6(4Z,7Z,10Z,13Z,16Z,19Z)/22:6(4Z,7Z,10Z,13Z,16Z,19Z)) (MNXM1093910; biggM:pe226n3)
- 1-22:6(4Z,7Z,10Z,13Z,16Z,19Z)-2-lysophosphatidylethanolamine (MNXM1091658; biggM:1agpe226)
- Triacylglycerol (22:6(4Z,7Z,10Z,13Z,16Z,19Z)/20:5(5Z,8Z,11Z,14Z,17Z)/22:6(4Z,7Z,10Z,13Z,16Z,19Z)) (MNXM1094236; biggM:tag226n3205n3226n3)

The same reaction in each source database:
- BiGG PLDAGAT_DHA_EPA_DHA_PE_15_c (Phospholipid: diacylglycerol acyltransferase (22:6(4Z,7Z,10Z,13Z,16Z,19Z)/20:5(5Z,8Z,11Z,14Z,17Z)/22:6(4Z,7Z,10Z,13Z,16Z,19Z))): 1-22:6(4Z,7Z,10Z,13Z,16Z,19Z)-2-lysophosphatidylethanolamine + Triacylglycerol (22:6(4Z,7Z,10Z,13Z,16Z,19Z)/20:5(5Z,8Z,11Z,14Z,17Z)/22:6(4Z,7Z,10Z,13Z,16Z,19Z)) = 1,2-Diacyl-sn-glycerol(22:6(4Z,7Z,10Z,13Z,16Z,19Z)/20:5(5Z,8Z,11Z,14Z,17Z)) + Phosphatidylethanolamine(22:6(4Z,7Z,10Z,13Z,16Z,19Z)/22:6(4Z,7Z,10Z,13Z,16Z,19Z))
